# BRD7 (bromodomain containing 7)

Organism: Homo sapiens
Source: CollecTRI2
Regulator class: transcription cofactor
Content: signed links from curated resources and from text mining of abstracts (ExTRI2); counts in brackets are statements of an increase or a decrease

Activated targets (19):
- XAF1 (XIAP associated factor 1): ExTRI2 (2 up, 0 down); PMID 26802028
- NFE2L2 (NFE2 like bZIP transcription factor 2): ExTRI2 (4 up, 0 down); PMID 35550209
- TP53 (tumor protein p53): ExTRI2; PMID 33531996, 20660729
- HEY1 (hes related family bHLH transcription factor with YRPW motif 1): ExTRI2; PMID 29212240
- TGFB1 (transforming growth factor beta 1): ExTRI2; PMID 27270427
- MIR3148 (microRNA 3148): ExTRI2; PMID 32046432
- ICAM1 (intercellular adhesion molecule 1): ExTRI2; PMID 28951988
- BAK1 (BCL2 antagonist/killer 1): ExTRI2 (2 up, 0 down); PMID 30592293
- ST7 (suppression of tumorigenicity 7): ExTRI2; PMID 21447565
- AKT1 (AKT serine/threonine kinase 1): ExTRI2; PMID 34751372
- BRD3 (bromodomain containing 3): ExTRI2, TRRUST, SIGNOR (5 up, 0 down); PMID 12600283
- YAP1 (Yes1 associated transcriptional regulator): ExTRI2; PMID 34038745
- GSK3B (glycogen synthase kinase 3 beta): ExTRI2; PMID 35550209, 34751372, 29127434
- DDIT3 (DNA damage inducible transcript 3): ExTRI2; PMID 27957794
- ESR1 (estrogen receptor 1): ExTRI2; PMID 20215511
- CTNNB1 (catenin beta 1): ExTRI2; PMID 17458518
- RBL2 (RB transcriptional corepressor like 2): ExTRI2; PMID 21447565
- INSR (insulin receptor): ExTRI2; PMID 34751372
- BRD2 (bromodomain containing 2): ExTRI2, TRRUST, SIGNOR (5 up, 0 down); PMID 12600283, 16786191

Repressed targets (17):
- BIRC2 (baculoviral IAP repeat containing 2): ExTRI2 (0 up, 3 down); PMID 26407966, 36788209
- CCND1 (cyclin D1): ExTRI2 (0 up, 2 down); PMID 22015043, 33531996, 17458518, 29725006
- HIF1A (hypoxia inducible factor 1 subunit alpha): ExTRI2 (0 up, 2 down); PMID 29725006
- MYC (MYC proto-oncogene, bHLH transcription factor): ExTRI2 (6 up, 3 down); PMID 27580131, 36728436, 36777828, 22015043, 29559001, 34109174
- LDHA (lactate dehydrogenase A): ExTRI2 (0 up, 2 down); PMID 29725006
- NOTCH1 (notch receptor 1): ExTRI2; PMID 35943053, 26407966
- USP1 (ubiquitin specific peptidase 1): ExTRI2; PMID 37626049
- TRIM24 (tripartite motif containing 24): ExTRI2; PMID 19909775
- MIR141 (microRNA 141): ExTRI2 (0 up, 2 down); PMID 27010857
- E2F3 (E2F transcription factor 3): ExTRI2, TRRUST (0 up, 2 down); PMID 16475162, 15137061, 18329849, 16265664, 17458518
- ANGPT2 (angiopoietin 2): ExTRI2; PMID 28951988
- AR (androgen receptor): ExTRI2; PMID 19909775
- MDM2 (MDM2 proto-oncogene): ExTRI2; PMID 35371302
- CHEK1 (checkpoint kinase 1): ExTRI2 (0 up, 4 down); PMID 37626049
- CCNA2 (cyclin A2): ExTRI2; PMID 18329849
- NRP1 (neuropilin 1): ExTRI2; PMID 28951988
- YBX1 (Y-box binding protein 1): ExTRI2; PMID 32028981

Targets with no sign in the literature, given a positive sign by the database's default rules (8):
- TXN2 (thioredoxin 2): ExTRI2; PMID 26407966
- CDKN1A (cyclin dependent kinase inhibitor 1A): ExTRI2; PMID 33531996, 36477655, 29725006
- CDK4 (cyclin dependent kinase 4): ExTRI2; PMID 29725006
- PCDH7 (protocadherin 7): ExTRI2; PMID 36477655
- XBP1 (X-box binding protein 1): ExTRI2; PMID 24836559
- BIRC3 (baculoviral IAP repeat containing 3): ExTRI2; PMID 26407966
- BCL2 (BCL2 apoptosis regulator): ExTRI2; PMID 33531996
- BAX (BCL2 associated X, apoptosis regulator): ExTRI2; PMID 33531996
